Organism: Homo sapiens
Category: Metabolic

Proteins:
Solute carrier organic anion transporter family member 1B1 (SLCO1B1, Q9Y6L6)

Compounds and other labels in the diagram:
Liver; Oxandrolone

Description:
Oxandrolone is a drug that is not metabolized by the human body as determined by current research and biotransformer analysis. Oxandrolone passes through the liver and is then excreted from the body mainly through the kidney.

References:
PMID 29126136

Pathway: Oxandrolone Drug Metabolism (PW132516)